KAT2A (lysine acetyltransferase 2A)
Homo sapiens, iPTMnet

Substrates (acetylation sites) (1):
- IRF7 (interferon regulatory factor 7): K92 (UniProt); PMID 12374802
